Regulon: LiuR regulon
Organism: Leptothrix cholodnii SP-6
Source: RegPrecise 3
Regulator type: Transcription factor
Regulation mode: repressor
Size: 9 genes in 4 operons
Method: comparative genomics reconstruction; positions are relative to the first gene's start codon
Biological process: Branched-chain amino acid degradation
Regulator family: MerR
Regulator locus tag: Lcho_4201
Regulog: LiuR - Comamonadaceae

Regulated operons:
- liuR. Site: ACTTACGTTTACGTCAAC at -73 (score 5.7). Genes: liuR (Lcho_4201): Predicted transcriptional regulator LiuR of leucine degradation pathway, MerR family.
- paaI-cah-aceK-ivdA-Lcho_4206-ivdC. Sites: ATTGACGTTAACGTAAAC at -36 (score 6.6); GTTAACGTAAACGTCAAT at -30 (score 5.2). Genes: paaI (Lcho_4202): Phenylacetic acid degradation protein paaI; cah (Lcho_4203): Carbonic anhydrase (EC 4.2.1.1); aceK (Lcho_4204): Isocitrate dehydrogenase phosphatase (EC 2.7.11.5)/kinase (EC 3.1.3.-); ivdA (Lcho_4205): Acetyl-CoA C-acyltransferase (EC 2.3.1.16); Lcho_4206: Putative amino acid efflux transporter, Rht family; ivdC (Lcho_4207): Isovaleryl-CoA dehydrogenase (EC 1.3.99.10); Acyl-CoA dehydrogenase, short-chain specific (EC 1.3.99.2).
- mcm. Sites: TATGACGTTTACGTAAAC at -78 (score 5.7); GTTTACGTAAACGTCAAT at -72 (score 5.3). Genes: mcm (Lcho_3844): Methylmalonyl-CoA mutase (EC 5.4.99.2).
- paaH. Sites: ATTGACGTTTACGTCAAC at -99 (score 6.4); GTTTACGTCAACGTCAAC at -93 (score 5.5). Genes: paaH (Lcho_2559): 3-hydroxyacyl-CoA dehydrogenase.
